# CAMK2-delta-MASH1 promoter-coactivator complex

Organism: Homo sapiens
Source: CORUM
Cell line: brain
Purification: chromatin immunoprecipitation assay
Reference: PMID 15607978

HES1 is phosphorylated by CAMKII-delta during neural stem cell differentiation. This phosphorylation is linked to recruitment of coactivator complexes on the MASH1 promoter.

Subunits (8):
- CAMK2D (calcium/calmodulin dependent protein kinase II delta): Calcium/calmodulin-dependent protein kinase type II subunit delta
- CREBBP (CREB binding lysine acetyltransferase): CREB-binding protein
- HES1 (hes family bHLH transcription factor 1): Transcription factor HES-1
- KAT2B (lysine acetyltransferase 2B): Histone acetyltransferase KAT2B
- NONO (non-POU domain containing octamer binding): Non-POU domain-containing octamer-binding protein
- PARP1 (poly(ADP-ribose) polymerase 1): Poly [ADP-ribose] polymerase 1
- POLR2A (RNA polymerase II subunit A): DNA-directed RNA polymerase II subunit RPB1
- SRC (SRC proto-oncogene, non-receptor tyrosine kinase): Proto-oncogene tyrosine-protein kinase Src

Functions: DNA binding; protein binding; nucleus; regulation of Notch signaling pathway; neuron differentiation; positive regulation of DNA-templated transcription
Drugs: The clinically approved drugs both, dasatinib and bosutinib, are Src/Abl kinase inhibitor drugs and induce anti-inflammatory macrophages by inhibiting the salt-inducible kinases (PMID: 24692691; 25351958). Dasatinib potently inhibits the proliferation of many Triple-negative breast cancer (TNBC) cell lines. Bosutinib reduced the efficacy of Dasatinib in triple-negative breast cancer cell lines (PMID: 24692691).
